FlA1, Fluorinase (MITE MITE0000340; uniprot Q70GK9, genpept CAE46446.1)

Organism: Streptomyces cattleya
Cluster: fluorometabolite (MIBiG BGC0000903)
Fluorinases mediate the conversion of S-adenosyl-l-methionine (SAM) and inorganic fluoride ions into 5′-fluoro-5′-deoxyadenosine (5′-FDA) and l-methionine. This represents the first step in the production of fluorinated metabolites

Reaction 1: halogenation. Catalyzes the formation of a C-F bond by combining S-adenosyl-L-methionine (SAM) and fluoride to generate 5'-fluoro-5'-deoxyadenosine (5'-FDA) and L-methionine. It can also use 2'-deoxyadenosine in place of adenosine as substrate
  C[S+](CC[C@H](N)C(=O)O)C[C@H]1O[C@@H](n2cnc3c(N)ncnc32)[C@H](O)[C@@H]1O => Nc1ncnc2c1ncn2[C@@H]1O[C@H](CF)[C@@H](O)[C@H]1O (Catalyzes the formation of a C-F bond by combining S-adenosyl-L-methionine (SAM) and fluoride to generate 5'-fluoro-5'-deoxyadenosine (5'-FDA) and L-methionine.) [intermediate]
  reaction SMARTS: [#6:1]-[#16;+:2](-[#6:10]/[#6@@:11]1-[#6@@:26](\[#8:27])-[#6@@:24](\[#8:25])-[#6@:13](/[#7:14]2:[#6:23]3:[#6:17](:[#6:18](:[#7:20]:[#6:21]:[#7:22]:3)-[#7:19]):[#7:16]:[#6:15]:2)-[#8:12]-1)-[#6:3]-[#6:4]-[#6@@:5](-[#6:7](-[#8:9])=[#8:8])\[#7:6]>>F-[#6:10]/[#6@@:11]1-[#6@@:26](\[#8:27])-[#6@@:24](\[#8:25])-[#6@:13](/[#7:14]2:[#6:23]3:[#6:17](:[#6:18](:[#7:20]:[#6:21]:[#7:22]:3)-[#7:19]):[#7:16]:[#6:15]:2)-[#8:12]-1
  Rhea 16661, EC 2.5.1.63
  evidence: Heterologous expression, Inference from genomic data and chemical structure, In vitro assay, Knock-out studies; doi:10.1016/j.pep.2019.105508

References: doi:10.1016/j.pep.2019.105508